Reaction: Dolichol(12subunits)diphosphate + H2O = Dolichol(12subunits)phosphate + phosphate
Not balanced or not checked.

The same reaction in each source database:
- BiGG: H+ + Phosphate + Dolichol(12subunits)phosphate = H2O H2O + Dolichol(12subunits)diphosphate

Names: Dolicholdiphosphatephosphatase(12subunit)

Source identifiers: BiGG DOLDPP12
MetaNetX MNXR155987
